pathway: Valine, leucine and isoleucine degradation

ModelSEED model template for Gram-negative bacteria, version 7. Each reaction is followed by the functional roles that bring it into a model.

H2O + NAD + L-Leucine <=> NADH + NH3 + H+ + 4MOP (rxn00804; conditional)
  requires: Leucine dehydrogenase (EC 1.4.1.9) OR Branched-chain amino acid dehydrogenase [deaminating] (EC 1.4.1.9)(EC 1.4.1.23)
TPP + H+ + 4MOP => CO2 + 3-Methyl-1-hydroxybutyl-TPP (rxn07432; conditional)
  requires: Branched-chain alpha-keto acid dehydrogenase, E1 component, beta subunit (EC 1.2.4.4) AND Branched-chain alpha-keto acid dehydrogenase, E1 component, alpha subunit (EC 1.2.4.4)
Lipoamide + 3-Methyl-1-hydroxybutyl-TPP <=> TPP + S-(3-Methylbutanoyl)-dihydrolipoamide-E (rxn07433; conditional)
  requires: Branched-chain alpha-keto acid dehydrogenase, E1 component, beta subunit (EC 1.2.4.4) AND Branched-chain alpha-keto acid dehydrogenase, E1 component, alpha subunit (EC 1.2.4.4)
TPP + H+ + 3-Methyl-2-oxobutanoate => CO2 + 2-Methyl-1-hydroxypropyl-TPP (rxn07430; conditional)
  requires: Branched-chain alpha-keto acid dehydrogenase, E1 component, beta subunit (EC 1.2.4.4) AND Branched-chain alpha-keto acid dehydrogenase, E1 component, alpha subunit (EC 1.2.4.4)
Lipoamide + 2-Methyl-1-hydroxypropyl-TPP <=> TPP + S-(2-Methylpropionyl)-dihydrolipoamide (rxn07431; conditional)
  requires: Branched-chain alpha-keto acid dehydrogenase, E1 component, beta subunit (EC 1.2.4.4) AND Branched-chain alpha-keto acid dehydrogenase, E1 component, alpha subunit (EC 1.2.4.4)
TPP + H+ + 3MOP => CO2 + 2-Methyl-1-hydroxybutyl-TPP (rxn07434; conditional)
  requires: Branched-chain alpha-keto acid dehydrogenase, E1 component, beta subunit (EC 1.2.4.4) AND Branched-chain alpha-keto acid dehydrogenase, E1 component, alpha subunit (EC 1.2.4.4)
Lipoamide + 2-Methyl-1-hydroxybutyl-TPP <=> TPP + S-(2-Methylbutanoyl)-dihydrolipoamide-E (rxn07435; conditional)
  requires: Branched-chain alpha-keto acid dehydrogenase, E1 component, beta subunit (EC 1.2.4.4) AND Branched-chain alpha-keto acid dehydrogenase, E1 component, alpha subunit (EC 1.2.4.4)
2-Oxoglutarate + L-Leucine <=> L-Glutamate + 4MOP (rxn00806; conditional)
  requires: Branched-chain amino acid aminotransferase (EC 2.6.1.42)
2-Oxoglutarate + L-Valine <=> L-Glutamate + 3-Methyl-2-oxobutanoate (rxn00903; conditional)
  requires: Branched-chain amino acid aminotransferase (EC 2.6.1.42)
H2O + NAD + L-Valine <=> NADH + NH3 + H+ + 3-Methyl-2-oxobutanoate (rxn01045; conditional)
  requires: Branched-chain amino acid dehydrogenase [deaminating] (EC 1.4.1.9)(EC 1.4.1.23)
L-Leucine <=> L-beta-Leucine (rxn00807; conditional)
H2O + NAD + L-beta-Leucine <=> NADH + NH3 + H+ + beta-Ketoisocaproate (rxn02783; conditional)
H2O + O2 + L-Isoleucine => NH3 + H2O2 + 3MOP (rxn01574; conditional)
CoA + 3MOP + 2 Oxidizedferredoxin => CO2 + H+ + 2-Methylbutyryl-CoA + 2 Reducedferredoxin (rxn14109; conditional)
  requires: Ketoisovalerate oxidoreductase subunit VorG (EC 1.2.7.7) AND Ketoisovalerate oxidoreductase subunit VorC (EC 1.2.7.7) AND Ketoisovalerate oxidoreductase subunit VorD (EC 1.2.7.7) AND Ketoisovalerate oxidoreductase subunit VorA (EC 1.2.7.7) AND Ketoisovalerate oxidoreductase subunit VorB (EC 1.2.7.7)
Dihydrolipoamide + 2-Methylbutyryl-CoA <=> CoA + S-(2-Methylbutanoyl)-dihydrolipoamide-E (rxn06335; conditional)
  requires: Dihydrolipoamide acyltransferase component of branched-chain alpha-keto acid dehydrogenase complex (EC 2.3.1.168) OR Lipoamide acyltransferase component of branched-chain alpha-keto acid dehydrogenase complex (EC 2.3.1.-)
2-Oxoglutarate + L-Isoleucine <=> L-Glutamate + 3MOP (rxn01575; conditional)
  requires: Branched-chain amino acid aminotransferase (EC 2.6.1.42)
2-Oxoglutarate + L-3-Amino-isobutyrate <=> L-Glutamate + 3-Oxo-2-methylpropanoate (rxn02926; conditional)
H2O + NAD + 3-Oxo-2-methylpropanoate <=> NADH + 2 H+ + Methylmalonate (rxn02729; conditional)
Dihydrolipoamide + Isobutyryl-CoA <=> CoA + S-(2-Methylpropionyl)-dihydrolipoamide (rxn01925; conditional)
  requires: Dihydrolipoamide acyltransferase component of branched-chain alpha-keto acid dehydrogenase complex (EC 2.3.1.168)
3-Hydroxyisovaleryl-CoA <=> H2O + H+ + Dimethylacryloyl-CoA (rxn02888; conditional)
FADH2 + Dimethylacryloyl-CoA => FAD + H+ + Isovaleryl-CoA (rxn02866; conditional)
  requires: Isovaleryl-CoA dehydrogenase (EC 1.3.99.10) OR Isovaleryl-CoA dehydrogenase (EC 1.3.8.4)
Dihydrolipoamide + Isovaleryl-CoA <=> CoA + S-(3-Methylbutanoyl)-dihydrolipoamide-E (rxn06586; conditional)
  requires: Dihydrolipoamide acyltransferase component of branched-chain alpha-keto acid dehydrogenase complex (EC 2.3.1.168)
NAD + 2-methyl-3-hydroxy-butyryl-CoA <=> NADH + H+ + 2-Methylacetoacetyl-CoA (rxn02933; conditional)
  requires: Enoyl-CoA hydratase [isoleucine degradation] (EC 4.2.1.17) AND 3-hydroxyacyl-CoA dehydrogenase (EC 1.1.1.35)
Acetyl-CoA + Propionyl-CoA <=> CoA + 2-Methylacetoacetyl-CoA (rxn00676; conditional)
  requires: 3-ketoacyl-CoA thiolase (EC 2.3.1.16) OR 3-ketoacyl-CoA thiolase [fadN-fadA-fadE operon] (EC 2.3.1.16) OR 3-ketoacyl-CoA thiolase 2 [fadN-fadA-fadE operon] (EC 2.3.1.16)
2-methyl-3-hydroxy-butyryl-CoA <=> H2O + Tiglyl-CoA (rxn02934; conditional)
  requires: Enoyl-CoA hydratase (EC 4.2.1.17) OR Enoyl-CoA hydratase [isoleucine degradation] (EC 4.2.1.17)
H2O + Methacrylyl-CoA <=> (S)-3-Hydroxyisobutyryl-CoA (rxn02949; conditional)
  requires: Enoyl-CoA hydratase [valine degradation] (EC 4.2.1.17) OR Enoyl-CoA hydratase (EC 4.2.1.17)
H2O + (S)-3-Hydroxyisobutyryl-CoA => CoA + H+ + 3-Hydroxyisobutyrate (rxn03433; conditional)
  requires: 3-hydroxyisobutyryl-CoA hydrolase (EC 3.1.2.4)
Succinyl-CoA + Acetoacetate <=> Succinate + Acetoacetyl-CoA (rxn00290; conditional)
  requires: Succinyl-CoA:3-ketoacid-coenzyme A transferase subunit A (EC 2.8.3.5) AND Succinyl-CoA:3-ketoacid-coenzyme A transferase subunit B (EC 2.8.3.5)
H2O + Acetyl-CoA + Acetoacetyl-CoA => CoA + H+ + HMG-CoA (rxn01454; conditional)
  requires: Hydroxymethylglutaryl-CoA synthase (EC 2.3.3.10) OR Hydroxymethylglutaryl-CoA synthase (EC 2.3.3.10) / conserved protein associated with acetyl-CoA C-acyltransferase and HMGCo
HMG-CoA <=> Acetyl-CoA + Acetoacetate (rxn00991; conditional)
  requires: Hydroxymethylglutaryl-CoA lyase (EC 4.1.3.4)
HMG-CoA <=> H2O + 3-Methylglutaconyl-CoA (rxn01504; conditional)
  requires: Methylglutaconyl-CoA hydratase (EC 4.2.1.18)
ATP + H2CO3 + Dimethylacryloyl-CoA => ADP + Phosphate + H+ + 3-Methylglutaconyl-CoA (rxn02889; conditional)
  requires: Methylcrotonyl-CoA carboxylase biotin-containing subunit (EC 6.4.1.4) OR Methylcrotonyl-CoA carboxylase carboxyl transferase subunit (EC 6.4.1.4)
L-Alanine + 3-Oxo-2-methylpropanoate <=> Pyruvate + L-3-Amino-isobutyrate (rxn02925; conditional)
  requires: Omega-amino acid--pyruvate aminotransferase (EC 2.6.1.18)
H2O + O2 + 3-Oxo-2-methylpropanoate => H2O2 + H+ + Methylmalonate (rxn11475; conditional)